Organism: Homo sapiens
Source: Ramilowski location, location

Members (67):
- ABCA5, AP5M1, AP5S1, ARL8A, ARL8B, ATG9A, CD63, CHMP1B, CHMP2A, CHMP2B, CHMP4A, CHMP4B, CHMP4C, CLCN3, CLCN4, CYB561A3, HLA-DMA, HLA-DMB, HLA-DRA, HLA-DRB1, HLA-DRB5, IFITM3, LAMTOR1, LAMTOR2, LAMTOR3, MARCHF1, MCOLN1, MITD1, MMD, MVB12A, MVB12B, NPC1, PIP4P1, PIP4P2, PLD1, RHOB, RILP, RNF13, SLC29A3, SLC9A9, SNF8, SNX16, SPPL2A, STARD3, STARD3NL, TICAM2, TMEM106B, TMEM165, TMEM59, TMEM9
- TSG101, VAMP7, VAMP8, VPS11, VPS16, VPS18, VPS28, VPS33A, VPS33B, VPS37A, VPS37B, VPS37C, VPS37D, VPS39, VPS4A, VPS4B, VTI1B

Category: late endosome membrane